Organism: Homo sapiens

Subunits
Cyclin-H (CCNH, UniProt P51946). Regulates CDK7, the catalytic subunit of the CDK-activating kinase (CAK) enzymatic complex. CAK activates the cyclin-associated kinases CDK1, CDK2, CDK4 and CDK6 by threonine phosphorylation. CAK complexed to the core-TFIIH basal transcription factor activates RNA polymerase II by serine phosphorylation of the repetitive C-terminal domain (CTD) of its large subunit (POLR2A), allowing its escape from the promoter and elongation of the transcripts. Involved in cell cycle control and in RNA transcription by RNA polymerase II. Its expression and activity are constant throughout the cell cycle.
Cell division protein kinase 7 (CDK7, UniProt P50613), EC 2.7.11.22; 2.7.11.23. Cyclin-dependent kinases (CDKs) are activated by the binding to a cyclin and mediate the progression through the cell cycle. Each different complex controls a specific transition between two subsequent phases in the cell cycle. CDK7 is the catalytic subunit of the CDK-activating kinase (CAK) complex, a serine-threonine kinase. CAK activates the cyclin-associated kinases CDK1, CDK2, CDK4 and CDK6 by threonine phosphorylation. CAK complexed to the core-TFIIH basal transcription factor activates RNA polymerase II by serine phosphorylation of the repetitive C-terminus domain (CTD) of its large subunit (POLR2A), allowing its escape from the promoter and elongation of the transcripts. Involved in cell cycle control and in RNA transcription by RNA polymerase II. Its expression and activity are constant throughout the cell cycle

Enzyme or complex: CAK core complex (Cdk-activating kinase core complex)